Non-reducing polyketide synthase pyr2 (gene PYR2, UniProt Q4WLD4, HMDBP14148); also called Pyripyropene synthesis protein 2

Organism: Aspergillus fumigatus Af293
EC: 2.3.1.-
Specific function: Non-reducing polyketide synthase; part of the gene cluster that mediates the biosynthesis of pyripyropene A, a specific human acyl-coenzyme A:cholesterol acyltransferase 2 inhibitor (PubMed:20861902). The first step of the pathway is the synthesis of nicotinyl-CoA from nicotinic acid by the nicotinic acid-CoA ligase pyr1 (PubMed:20861902). Nicotinyl-CoA is then a substrate of polyketide synthase pyr2 to produce 4-hydroxy-6-(3-pyridinyl)-2H-pyran-2-one (HPPO) which is further prenylated by the polyprenyl transferase pyr6 to yield farnesyl-HPPO (PubMed:20861902). The next steps consist of an epoxidation of farnesyl-HPPO to epoxyfarnesyl-HPPO by FAD-dependent monooxygenase pyr5 and a cyclization of the terpenoid portion by the terpene cyclase pyr4 to yield deacetyl-pyripyropene E (PubMed:20861902). The 2 cytochrome P450 monooxygenases pyr3 and pyr9, and the 2 acetyltransferases pyr7 and pyr8 are involved in the conversion of deacetyl-pyripyropene E into pyripyropene A through several cycles of oxidation and acetylation steps (PubMed:20861902). Pyr7 acetylates deacetyl-pyripyropene E to pyripyropene E which is oxidized to 11-deacetyl-pyripyropene O by pyr3, which is in turn acetylated into pyripyropene O by pyr8 (PubMed:21224862, PubMed:26019565). Pyripyropene O is then oxidized to deacetyl-pyripyropene A by pyr9 (PubMed:21224862). Deacetyl-pyripyropene A is finally acetylated to pyripyropene A by pyr8 (PubMed:26019565).
Domains: Acyl_transf_1 (PF00698), ketoacyl-synt (PF00109), Ketoacyl-synt_C (PF02801), KR (PF08659), PP-binding (PF00550), PS-DH (PF14765), KAsynt_C_assoc (PF16197)

Pathways
terpenoid biosynthesis

Associated metabolites
Pyripyropene A

Gene Ontology
Biological process: fatty acid biosynthetic process; methylation; secondary metabolic process; terpenoid biosynthetic process
Molecular function: phosphopantetheine binding; 3-oxoacyl-[acyl-carrier-protein] synthase activity; methyltransferase activity

References
PMID 16372009, PMID 8534106, PMID 18997389, PMID 19571395, PMID 21224862, PMID 26019565, PMID 20861902